Organism: Mus musculus
Source: PhosphoSitePlus regulatory sites

Modified sites with a known effect (6):
- S14 phosphorylation: SSSTMQVsFVCQRCS | process: carcinogenesis, induced; autophagy, induced; cell growth, induced | PMID 23685627; 35246531
- S29 phosphorylation: QPLKLDTsFKILDRV | function: protein degradation; intracellular localization | process: endocytosis, induced; cytoskeletal reorganization; signaling pathway regulation | note: PGK1-beclin1 pathway regulation; regulates AcLDL localization and degradation | PMID 33775979
- S91 phosphorylation: ARMMSTEsANSFTLI | process: autophagy, induced | PMID 33779513
- S94 phosphorylation: MSTESANsFTLIGEA | process: autophagy, induced | PMID 34287052
- K115 ubiquitylation: ENLSRRLkVTGDLFD | domain BH3 | process: cell differentiation, induced | note: osteoclast differentiation, chondrocyte differentiation is impaired in Beclin1 cKO mice | PMID 31074883
- K414 acetylation: SGGSYSIkTQFNSEE | process: autophagy, induced; cell differentiation, induced | note: adipocyte differentiation, induces lipolysis | PMID 34085745

Protein: Becn1 (beclin 1, autophagy related)
Protein type: Adaptor/scaffold; Autophagy; Membrane protein, peripheral
UniProt: O88597
